DIDO1: innate immunity interactions
Curated in InnateDB. Organism: Homo sapiens.

- STAT5B physically associates with DIDO1 gene (physical association; DIDO1 DNA). chromatin immunoprecipitation array, CD4-positive, alpha-beta T cell, peripheral blood, PMID 24497979